iND750: Fructose and Mannose Metabolism
Organism: Saccharomyces cerevisiae S288C
6 reactions and 6 genes.

reaction | equation | compartment | EC | gene rule | PMID
MAN1PT: Mannose 1 phosphate guanylyltransferase | GTP + H+ + D-Mannose 1-phosphate → GDP-D-mannose + Diphosphate | cytosol | 2.7.7.13 | PSA1 | -
FRUK: Fructose-1-phosphate kinase | ATP + D-Fructose 1-phosphate → ADP + D-Fructose 1,6-bisphosphate + H+ | cytosol | 2.7.1.56 | - | -
PMANM: Phosphomannomutase | D-Mannose 1-phosphate ⇌ D-Mannose 6-phosphate | cytosol | 5.4.2.8 | SEC53 | -
MAN6PI: Mannose-6-phosphate isomerase | D-Mannose 6-phosphate ⇌ D-Fructose 6-phosphate | cytosol | 5.3.1.8 | PMI40 | -
PFK26: 6 phosphofructo 2 kinase | ATP + D-Fructose 6-phosphate → ADP + D Fructose 2 6 bisphosphate + H+ | cytosol | 2.7.1.105 | PFK26 or PFK27 | -
FBP26: Fructose 2 6 bisphosphate 2 phosphatase | D Fructose 2 6 bisphosphate + H2O → D-Fructose 6-phosphate + Phosphate | cytosol | 3.1.3.46 | FBP26 | -